MNXR122883: xylogalacturonan beta-1,3-xylosyltransferase

Reaction: UDP + a xylogalacturonan = UDP-alpha-D-xylose + a pectate
Not balanced or not checked.
Compounds:
- UDP (MNXM1102128; chebi:58223), C9H11N2O12P2, charge -3, SMILES O=C1C=CN([C@@H]2O[C@H](COP(=O)([O-])OP(=O)([O-])[O-])[C@@H](O)[C@H]2O)C(=O)N1
- a xylogalacturonan (MNXM732720; metacycM:Xylogalacturonan), C28H37O25*2, charge -3, SMILES [*][C@@H]1[C@H](O[C@@H]2OC[C@@H](O)[C@H](O)[C@H]2O)[C@@H](O)[C@@H](O[C@@H]2[C@H](O)[C@@H](O)[C@@H](O[C@@H]3[C@H](O[C@@H]4OC[C@@H](O)[C@H](O)[C@H]4O)[C@@H](O)[C@@H]([*])O[C@@H]3C(=O)[O-])O[C@@H]2C(=O)[O-])O[C@@H]1C(=O)[O-]
- UDP-alpha-D-xylose (MNXM1363954; chebi:57632), C14H20N2O16P2, charge -2, SMILES O=C1C=CN([C@@H]2O[C@H](COP(=O)([O-])OP(=O)([O-])O[C@H]3OC[C@@H](O)[C@H](O)[C@H]3O)[C@@H](O)[C@H]2O)C(=O)N1
- a pectate (MNXM726530; metacycM:PECTATE), C18H21O17*2, charge -3, SMILES [*][C@@H]1[C@H](O)[C@@H](O)[C@@H](O[C@@H]2[C@H](O)[C@@H](O)[C@@H](O[C@@H]3[C@H](O)[C@@H](O)[C@@H]([*])O[C@@H]3C(=O)[O-])O[C@@H]2C(=O)[O-])O[C@@H]1C(=O)[O-]
EC numbers: 2.4.2.41 (xylogalacturonan beta-1,3-xylosyltransferase)

The same reaction in each source database:
- MetaCyc RXN-9589: a homogalacturonan + UDP-alpha-D-xylose => a xylogalacturonan + UDP + H+
